Relations of Homo sapiens MGST1 in Recon X, through Pathway Commons
Pathway Commons derived these pairs by rule from the database's reactions. Any PMIDs belong to those reactions, and may not test the pair.

MGST1 catalyses a step that follows the step catalysed by DHRS4 [PMID 8244977, 9799565, 9862787, 11368003]; EPHX1 [PMID 3942774, 9755286]; GPX4 [PMID 2377602, 3942774, 8244977, 9380738, 9705753, 9755286 and 5 more]; GSR [PMID 31912, 237878, 923580, 947404, 1569062, 3372534 and 19 more]; GSTK1 [PMID 8244977, 9380738, 9705753, 9755286, 10409626, 12119004]; GSTZ1 [PMID 8244977, 9380738, 9705753, 9755286, 10409626, 12119004]; HAGH [PMID 8244977, 8550579, 9380738, 9705753, 9755286, 10409626 and 2 more]; MECR [PMID 8244977, 9380738, 9639574, 9705753, 9755286, 10409626 and 3 more]; MGST2 [PMID 8244977, 9380738, 9705753, 9755286, 12119004]; MGST3 [PMID 8244977, 9380738, 9705753, 9755286, 12119004]; PECR [PMID 8244977, 9380738, 9639574, 9705753, 9755286, 10409626 and 3 more]; PRDX3 [PMID 8244977, 9380738, 9705753, 9755286, 10409626, 12119004 and 1 more].
MGST1 catalyses a step that precedes the step catalysed by CYP4F2 [PMID 2377602, 8244977, 9755286, 9799565, 9837935, 9862787 and 2 more]; CYP4F22 [PMID 2377602, 8244977, 9755286, 9799565, 9837935, 9862787 and 2 more]; CYP4F3 [PMID 2377602, 8244977, 9755286, 9799565, 9837935, 9862787 and 2 more]; DHRS4 [PMID 8244977, 9799565, 9862787, 11368003]; EPHX1 [PMID 3942774, 9755286]; GPX4 [PMID 2377602, 3942774, 8244977, 9380738, 9705753, 9755286 and 5 more]; GSR [PMID 31912, 237878, 4380255, 8244977, 8981046, 9380738 and 7 more]; GSTK1 [PMID 8244977, 9380738, 9705753, 9755286, 10409626, 12119004]; GSTZ1 [PMID 8244977, 9380738, 9705753, 9755286, 10409626, 12119004]; LTC4S [PMID 8244977, 9380738, 9705753, 9755286, 11160764, 12119004]; MECR [PMID 8244977, 9380738, 9639574, 9705753, 9755286, 10409626 and 3 more]; MGST2 [PMID 8244977, 9380738, 9705753, 9755286, 11160764, 12119004]; MGST3 [PMID 8244977, 9380738, 9705753, 9755286, 11160764, 12119004]; PECR [PMID 8244977, 9380738, 9639574, 9705753, 9755286, 10409626 and 3 more]; PRDX3 [PMID 8244977, 9380738, 9705753, 9755286, 10409626, 12119004 and 1 more].
MGST1 controls consumption of (5Z,9E,14Z)-(8xi,11R,12S)-11,12-epoxy-8-hydroxyicosa-5,9,14-trienoate [PMID 9755286]; 11,12-dihydro-12-oxoleukotriene C4 [PMID 8244977]; 12-dehydro-leukotriene B4(1-) [PMID 8244977]; 17beta-Estradiol-2,3-quinone [PMID 9380738, 9705753]; 17beta-Estradiol-3,4-quinone [PMID 9380738, 12119004]; 2-hydroxyestrone-4-s-glutathione [PMID 9380738]; 4-Hydroxy-17beta-estradiol-2-S-glutathione [PMID 9380738, 12119004]; 9-Deoxy-delta12-PGD2 [PMID 9755286]; S-(9-deoxy-delta9,12-PGD2)-glutathione [PMID 9755286]; S-(PGA1)-glutathione [PMID 9755286]; estra-1(10),4-diene-2,3,17-trione [PMID 9380738, 12119004]; estra-1,5(10)-diene-3,4,17-trione [PMID 9380738, 12119004]; glutathionate(1-) [PMID 3372534, 8244977, 8703034, 8812420, 9278457, 9380738 and 5 more]; glutathionyl-3-hydroxykynurenine glucoside [PMID 10409626]; prostaglandin A1(1-) [PMID 9755286]; prostaglandin A2 [PMID 9755286]; prostaglandin J2 [PMID 9755286].
MGST1 controls production of (5Z,9E,14Z)-(8xi,11R,12S)-11,12-epoxy-8-hydroxyicosa-5,9,14-trienoate [PMID 9755286]; 11,12-dihydro-12-oxoleukotriene C4 [PMID 8244977]; 12-dehydro-leukotriene B4(1-) [PMID 8244977]; 17beta-Estradiol-2,3-quinone [PMID 9380738, 9705753]; 17beta-Estradiol-3,4-quinone [PMID 9380738, 12119004]; 2-hydroxyestrone-4-s-glutathione [PMID 9380738]; 4-Hydroxy-17beta-estradiol-2-S-glutathione [PMID 9380738, 12119004]; 9-Deoxy-delta12-PGD2 [PMID 9755286]; S-(9-deoxy-delta9,12-PGD2)-glutathione [PMID 9755286]; S-(PGA1)-glutathione [PMID 9755286]; estra-1(10),4-diene-2,3,17-trione [PMID 9380738, 12119004]; estra-1,5(10)-diene-3,4,17-trione [PMID 9380738, 12119004]; glutathionate(1-) [PMID 8244977, 9380738, 9705753, 9755286, 10409626, 12119004]; glutathionyl-3-hydroxykynurenine glucoside [PMID 10409626]; prostaglandin A1(1-) [PMID 9755286]; prostaglandin A2 [PMID 9755286]; prostaglandin J2 [PMID 9755286].